MNXR199076: S-adenosyl-L-methionine:arsenous acid As-methyltransferase

Reaction: S-adenosyl-L-homocysteine (MNXM1102167) + H(+) (MNXM1) + 3 glutathione (MNXM490899) + Thioredoxin disulfide (MNXM729077) + methylarsonous acid (MNXM732490) = S-adenosyl-L-methionine (MNXM1363767) + Thioredoxin (MNXM741334) + arsenic triglutathione (MNXM819597) + 2 H2O (WATER)
Mass and charge balanced.
EC numbers: 2.1.1.137 (arsenite methyltransferase)

The same reaction in each source database:
- KEGG R12917 (S-adenosyl-L-methionine:arsenous acid As-methyltransferase): S-Adenosyl-L-methionine + Arsenic triglutathione + Thioredoxin + 2 H2O <=> S-Adenosyl-L-homocysteine + Methanearsonous acid + 3 Glutathione + Thioredoxin disulfide
